Regulon: NagR regulon
Organism: Bacillus halodurans C-125
Source: RegPrecise 3
Regulator type: Transcription factor
Regulation mode: repressor
Size: 4 genes in 3 operons
Method: comparative genomics reconstruction; positions are relative to the first gene's start codon
Biological process: N-acetylglucosamine utilization
Effector: N-acetylglucosamine-6-phosphate
Regulator family: GntR/Others
Regulator locus tag: BH0419
Regulog: NagR - Bacillales

Regulated operons:
- nagA-nagB. Site: AAATTGGTATATACAAATTA at -157 (score 5.2). Genes: nagA (BH0421): N-acetylglucosamine-6-phosphate deacetylase (EC 3.5.1.25); nagB (BH0420): Glucosamine-6-phosphate deaminase (EC 3.5.99.6).
- nagP. Site: TAATAGGTATAGACAACTAA at -94 (score 6.4). Genes: nagP (BH0422): PTS system, N-acetylglucosamine-specific IIB component (EC 2.7.1.69) / PTS system, N-acetylglucosamine-specific IIC component (EC 2.7.1.69).
- nagR. Site: TAATTGGTATAGACATTTTA at -153 (score 5). Genes: nagR (BH0419): Transcriptional regulator of N-acetylglucosamine utilization, GntR.
